col6a1 (ZFIN:ZDB-GENE-070501-6)
Organism: Danio rerio
Type: Gene Ontology causal activity model

Annotated activities:
- col6a1 acts causally upstream of or within locomotory behavior [mutant phenotype: PMID 24852368]
- col6a1 acts causally upstream of or within muscle structure development [mutant phenotype: PMID 24852368]
- col6a1 acts causally upstream of or within skeletal muscle tissue development [mutant phenotype: PMID 20338942]